Organism: Homo sapiens
Source: miRTarBase
Content: experimentally tested microRNA to target interactions; genes are those of the organism named

Weak evidence from HITS-CLIP, PMID 23313552 (1):
- RCC2 (regulator of chromosome condensation 2)

Weak evidence from HITS-CLIP, PMID 23706177 (1):
- PCCB (propionyl-CoA carboxylase subunit beta)

Weak evidence from HITS-CLIP, PMID 23824327 (2):
UPK3BL1, POLR2J3

Weak evidence from PAR-CLIP, PMID 20371350 (1):
DBNDD2

Weak evidence from PAR-CLIP, PMID 22012620 (1):
LIFR

Weak evidence from PAR-CLIP, PMID 22100165 (1):
- NKX6-1 (NK6 homeobox 1)

Weak evidence from PAR-CLIP, PMID 23446348 (4):
SPATA2, NKRF, SPPL2A, ZNF747

Weak evidence from PAR-CLIP, PMID 23592263 (7):
- APOLD1 (apolipoprotein L domain containing 1)
- DCPS (decapping enzyme, scavenger)
- FABP3 (fatty acid binding protein 3)
- FAM3C (FAM3 metabolism regulating signaling molecule C)
- GUF1 (GTP binding elongation factor GUF1)
- MYADM (myeloid associated differentiation marker)
- SLFN12L (schlafen family member 12 like)

Weak evidence from PAR-CLIP, PMID 24398324 (1):
AGO2

Weak evidence from PAR-CLIP, PMID 26701625 (4):
- PLXNA1 (plexin A1)
- CTXN1 (cortexin 1)
- SUPT7L (SPT7 like, STAGA complex subunit gamma)
- DPM2 (dolichyl-phosphate mannosyltransferase subunit 2, regulatory)

Weak evidence from PAR-CLIP, PMID 27292025 (3):
- FAM241A (family with sequence similarity 241 member A)
- RNF125 (ring finger protein 125)
- TNNI1 (troponin I1, slow skeletal type)

microRNA: hsa-miR-4785
